EC 2.3.3.8: ATP citrate synthase (BRENDA) (part 3 of 4)
Reaction: ADP + phosphate + acetyl-CoA + oxaloacetate = ATP + citrate + CoA

Chavez-Cabrera, C.; Marsch, R.; Bartolo-Aguilar, Y.; Flores-Bustamante, Z.R.; Hidalgo-Lara, M.E.; Martinez-Cardenas, A.; Cancino-Diaz, J.C.; Sanchez, S.; Flores-Cotera, L.B. Molecular cloning and characterization of the ATP citrate lyase from carotenogenic yeast Phaffia rhodozyma (2015), FEMS Yeast Res., 15, fov054.
Organisms: Phaffia rhodozyma, Phaffia rhodozyma NRRL Y-10922
Protein: A0A0K0NLA0 [Phaffia rhodozyma, Phaffia rhodozyma NRRL Y-10922]
Natural substrates and products: ADP + phosphate + acetyl-CoA + oxaloacetate -> ATP + citrate + CoA [Phaffia rhodozyma, Phaffia rhodozyma NRRL Y-10922]
Specific activity: 0.036 µmol/min/mg (crude enzyme, at pH 8.5, temperature not specified in the publication) [Phaffia rhodozyma]; 2 µmol/min/mg (after 56fold purification, at pH 8.5, temperature not specified in the publication) [Phaffia rhodozyma]
Localisation: cytosol [Phaffia rhodozyma]
Subunits: homotetramer (4 * 120000, MALDI TOF mass spectrometry) [Phaffia rhodozyma]; homotetramer (4 * 120100, calculated from amino acid sequence) [Phaffia rhodozyma]
Molecular weight: 120000 Da (4 * 120000, MALDI TOF mass spectrometry) [Phaffia rhodozyma]; 120100 Da (4 * 120100, calculated from amino acid sequence) [Phaffia rhodozyma]
pI: 8.4 (calculated from amino acid sequence) [Phaffia rhodozyma]
Cloning: expressed in Escherichia coli BL21(DE3) cells [Phaffia rhodozyma]
Purification: Ni-NTA column chromatography, and gel filtration [Phaffia rhodozyma]
Names used: ACL [Phaffia rhodozyma]; ATP citrate lyase [Phaffia rhodozyma]

Chen, H.; He, X.; Geng, H.; Liu, H. Physiological characterization of ATP-citrate lyase in Aspergillus niger (2014), J. Ind. Microbiol. Biotechnol., 41, 721-731.
Organisms: Aspergillus niger, Aspergillus niger ATCC 1015
Natural substrates and products: ADP + phosphate + acetyl-CoA + oxaloacetate -> ATP + citrate + CoA [Aspergillus niger, Aspergillus niger ATCC 1015]
Substrates and products: only the complex of Acl1 and Acl2 shows AT P-citrate lyase activity, no enzyme activities are detected with the individual protein [Aspergillus niger, Aspergillus niger ATCC 1015]
Function: physiological function (isoforms Acl1 and Acl2 coordinately modulate the cytoplasmic acetyl-CoA levels to regulate growth, development, and citric acid synthesis in Aspergillus niger) [Aspergillus niger]
Localisation: cytosol [Aspergillus niger]
Variants: H305A (inactive mutant of isoform Acl1) [Aspergillus niger]
Cloning: expressed in Escherichia coli BL21(DE3) cells [Aspergillus niger]
Purification: Ni-NTA column chromatography [Aspergillus niger]
Names used: ACL1 (isoform) [Aspergillus niger]; ACL2 (isoform) [Aspergillus niger]; ACLY [Aspergillus niger]; ATP-citrate lyase [Aspergillus niger]

Rodriguez, S.; Denby, C.M.; Van Vu, T.; Baidoo, E.E.; Wang, G.; Keasling, J.D. ATP citrate lyase mediates cytosolic acetyl-CoA biosynthesis increases mevalonate production in Saccharomyces cerevisiae (2016), Microb. Cell Fact., 15, 48.
Organisms: Aspergillus nidulans, Lipomyces starkeyi, Mus musculus, Rhodotorula toruloides, Yarrowia lipolytica
Natural substrates and products: ADP + phosphate + acetyl-CoA + oxaloacetate -> ATP + citrate + CoA [Mus musculus, Aspergillus nidulans, Yarrowia lipolytica, Lipomyces starkeyi, Rhodotorula toruloides]
Localisation: cytosol [Mus musculus, Aspergillus nidulans, Yarrowia lipolytica, Lipomyces starkeyi, Rhodotorula toruloides]
Cloning: expressed in Saccharomyces cerevisiae [Mus musculus, Aspergillus nidulans, Yarrowia lipolytica, Lipomyces starkeyi, Rhodotorula toruloides]
Names used: ACL [Mus musculus, Aspergillus nidulans, Yarrowia lipolytica, Lipomyces starkeyi, Rhodotorula toruloides]; ATP citrate lyase [Mus musculus, Aspergillus nidulans, Yarrowia lipolytica, Lipomyces starkeyi, Rhodotorula toruloides]

Londono Gentile, T.; Lu, C.; Lodato, P.M.; Tse, S.; Olejniczak, S.H.; Witze, E.S.; Thompson, C.B.; Wellen, K.E. DNMT1 is regulated by ATP-citrate lyase and maintains methylation patterns during adipocyte differentiation (2013), Mol. Cell. Biol., 33, 3864-3878.
Organisms: Mus musculus
Natural substrates and products: ADP + phosphate + acetyl-CoA + oxaloacetate -> ATP + citrate + CoA
Function: metabolism (DNA methyltransferase 1 is regulated by ATP-citrate lyase)
Source tissue: 3T3-L1 cell; adipocyte; C3H10T1/2 cell
Names used: ACL; ATP-citrate lyase

Xing, S.; van Deenen, N.; Magliano, P.; Frahm, L.; Forestier, E.; Nawrath, C.; Schaller, H.; Gronover, C.S.; Pruefer, D.; Poirier, Y. ATP citrate lyase activity is post-translationally regulated by sink strength and impacts the wax, cutin and rubber biosynthetic pathways (2014), Plant J., 79, 270-284.
Organisms: Arabidopsis thaliana
Protein: ecotype Columbia
Natural substrates and products: ADP + phosphate + acetyl-CoA + oxaloacetate -> ATP + citrate + CoA
Function: physiological function (enzyme overexpression in Arabidopsis is associated with a 30% increase in wax on stems, while overexpression of a chimeric homomeric enzyme in the laticifer of roots of dandelion leads to a 4 and 2fold increase in rubber and triterpene content, respectively)
Localisation: cytosol
Cloning: expressed in Arabidopsis thaliana and in laticifer of roots of dandelion
Names used: ACLA (subunit); ACLB (subunit); ATP citrate lyase

Hu, J.; Komakula, A.; Fraser, M.E. Binding of hydroxycitrate to human ATP-citrate lyase (2017), Acta Crystallogr. Sect. D, 73, 660-671 .
Organisms: Homo sapiens
Protein: ACLY (P53396)
Natural substrates and products: ATP + citrate + CoA -> ADP + phosphate + acetyl-CoA + oxaloacetate (acetyl-CoA is produced in mitochondria, but it cannot cross the mitochondrial membranes to the cytosol. Instead, citrate is exported from mitochondria. In the cytosol, ATP-citrate lyase (ACLY; EC 2.3.3.8) catalyses the reaction to produce acetyl-CoA and oxaloacetate from citrate and ATP)
Substrates and products: ATP + citrate + CoA -> ADP + phosphate + acetyl-CoA + oxaloacetate
Inhibitors (-): 4S-hydroxycitrate; ADP
Ki: 0.137 mM for ADP (pH and temperature not specified in the publication)
KM: 0.0308 mM for citrate (pH and temperature not specified in the publication)
Localisation: cytosol
Crystal structure: vapour diffusion in hanging drops. The protein is modified by introducing cleavage sites for Tobacco etch virus protease on either side of a disordered linker. The protein crystallized consists of residues 2-425-ENLYFQ and S-488-810 of human ATP-citrate lyase. When co-crystals are grown with ATP and magnesium ions as well as either the inhibitor (2S,3S)-2-hydroxycitrate or citrate, Mg2+-ADP is bound and His760 is phosphorylated
Cloning: expression in Escherichia coli
Names used: ACLY

Deb, D.K.; Chen, Y.; Sun, J.; Wang, Y.; Li, Y.C. ATP-citrate lyase is essential for high glucose-induced histone hyperacetylation and fibrogenic gene upregulation in mesangial cells (2017), Am. J. Physiol. Renal Physiol., 313, F423-F429 .
Organisms: Mus musculus
Protein: Acly (Q91V92)
Natural substrates and products: ATP + citrate + CoA -> ADP + phosphate + acetyl-CoA + oxaloacetate
Function: metabolism (the enzyme plays a critical role in epigenetic regulation of diabetic renal fibrosis. It is essential for high glucose-induced histone hyperacetylation and fibrogenic gene upregulation in mesangial cells)
Expression: up-regulated (high glucose upregulates ATP-citrate lyase expression)
Localisation: cytosol (high glucose promotes ATP-citrate lyase nuclear translocation); nucleus (high glucose promotes ATP-citrate lyase nuclear translocation)
Source tissue: mesangial cell
Names used: ACL; ATP-citrate lyase

Jernigan, F.E.; Hanai, J.I.; Sukhatme, V.P.; Sun, L. Discovery of furan carboxylate derivatives as novel inhibitors of ATP-citrate lyase via virtual high-throughput screening (2017), Bioorg. Med. Chem. Lett., 27, 929-935 .
Organisms: Homo sapiens
Protein: ACLY (P53396)
Natural substrates and products: ATP + citrate + CoA -> ADP + phosphate + acetyl-CoA + oxaloacetate (the enzyme catalyzes the formation of cytosolic acetyl CoA, the starting material for de novo lipid and cholesterol biosynthesis)
Substrates and products: ATP + citrate + CoA -> ADP + phosphate + acetyl-CoA + oxaloacetate
Inhibitors (-): 4-[[(2-hexyl-6-oxo-7,8,9,10-tetrahydro-6H-dibenzo[b,d]pyran-3-yl)oxy]methyl]-5-methylfuran-2-carboxylic acid (0.01 mM, 95% inhibition. 0.1 mM, 100% inhibition); 4-[[(3,4-dibenzyl-2-oxo-2H-1-benzopyran-7-yl)oxy]methyl]-5-methylfuran-2-carboxylic acid (0.01 mM, 3% inhibition. 0.1 mM, 64% inhibition); 4-[[(3,4-dibenzyl-6-methyl-2-oxo-2H-1-benzopyran-7-yl)oxy]methyl]-5-methylfuran-2-carboxylic acid (0.01 mM, 32% inhibition. 0.1 mM, 84% inhibition); 4-[[(6-hexyl-2-oxo-4-phenyl-2H-1-benzopyran-7-yl)oxy]methyl]-5-methylfuran-2-carboxylic acid (0.01 mM, 53% inhibition. 0.1 mM, 92% inhibition); 5-methyl-4-[[(2-oxo-4-phenyl-2H-1-benzopyran-7-yl)oxy]methyl]furan-2-carboxylic acid (0.01 mM,32% inhibition. 0.1 mM, 84% inhibition); 5-methyl-4-[[(2-oxo-4-phenyl-6-propyl-2H-1-benzopyran-7-yl)oxy]methyl]furan-2-carboxylic acid (0.01 mM, 97% inhibition. 0.1 mM, 97% inhibition); 5-methyl-4-[[(4-methyl-2-oxo-3-phenyl-2H-1-benzopyran-7-yl)oxy]methyl]furan-2-carboxylic acid (0.01 mM, 45% inhibition. 0.1 mM, 101% inhibition); 5-methyl-4-[[(4-methyl-6-oxo-7,8,9,10-tetrahydro-6H-dibenzo[b,d]pyran-3-yl)oxy]methyl]furan-2-carboxylic acid (0.01 mM, 17% inhibition. 0.1 mM, 90% inhibition); 5-[(2,3-dimethylbenzene-1-sulfonyl)amino]-2-methyl-1-benzofuran-3-carboxylic acid (0.01 mM, 11% inhibition. 0.1 mM, 43% inhibition); 5-[(4-fluoro-2-methylbenzene-1-sulfonyl)amino]-2-methyl-1-benzofuran-3-carboxylic acid (0.01 mM, 3% inhibition. 0.1 mM, 9% inhibition); 5-[(4-fluorobenzene-1-sulfonyl)amino]-2-phenyl-1-benzofuran-3-carboxylic acid (0.01 mM, 19% inhibition. 0.1 mM, 70% inhibition); 5-[(4-methyl-3-nitrobenzene-1-sulfonyl)amino]-2-phenyl-1-benzofuran-3-carboxylic acid (0.01 mM,21% inhibition. 0.1 mM, 89% inhibition); 5-[(4-methylbenzene-1-sulfonyl)amino]-2-phenyl-1-benzofuran-3-carboxylic acid (0.01 mM, 23% inhibition. 0.1 mM, 93% inhibition); 5-[(benzenesulfonyl)amino]-2-phenyl-1-benzofuran-3-carboxylic acid (0.01 mM, 11% inhibition. 0.1 mM, 56% inhibition); 5-[[(3,4-dibenzyl-2-oxo-2H-1-benzopyran-7-yl)oxy]methyl]furan-2-carboxylic acid (0.01 mM, 9% inhibition. 0.1 mM, 49% inhibition); 5-[[(4-methyl-6-oxo-7,8,9,10-tetrahydro-6H-dibenzo[b,d]pyran-3-yl)oxy]methyl]furan-2-carboxylic acid (0.01 mM, 18% inhibition. 0.1 mM, 88% inhibition); 6,7-dibenzyl-2-methyl-5-[(4-methylbenzene-1-sulfonyl)amino]-1-benzofuran-3-carboxylic acid (0.01 mM, 12% inhibition. 0.1 mM, 42% inhibition); 6,7-dibenzyl-5-[(4-ethylbenzene-1-sulfonyl)amino]-2-methyl-1-benzofuran-3-carboxylic acid (0.01 mM, 42% inhibition. 0.1 mM, 97% inhibition); 6,7-dibenzyl-5-[(4-fluorobenzene-1-sulfonyl)amino]-2-methyl-1-benzofuran-3-carboxylic acid (0.01 mM, 28% inhibition. 0.1 mM, 95% inhibition); 6,7-dibenzyl-5-[(4-tert-butylbenzene-1-sulfonyl)amino]-2-methyl-1-benzofuran-3-carboxylic acid (0.01 mM, 16% inhibition. 0.1 mM, 59% inhibition); BMS-303141
IC50: 0.000377 mM for BMS-303141 (pH 8.0, temperature not specified in the publication); 0.0041 mM for 5-methyl-4-[[(2-oxo-4-phenyl-6-propyl-2H-1-benzopyran-7-yl)oxy]methyl]furan-2-carboxylic acid (pH 8.0, temperature not specified in the publication); 0.0119 mM for 5-methyl-4-[[(4-methyl-2-oxo-3-phenyl-2H-1-benzopyran-7-yl)oxy]methyl]furan-2-carboxylic acid (pH 8.0, temperature not specified in the publication); 0.0138 mM for 6,7-dibenzyl-5-[(4-ethylbenzene-1-sulfonyl)amino]-2-methyl-1-benzofuran-3-carboxylic acid (pH 8.0, temperature not specified in the publication)
Function: metabolism (the enzyme catalyzes the formation of cytosolic acetyl CoA, the starting material for de novo lipid and cholesterol biosynthesis)
Localisation: cytosol
Application: drug development (the dysfunction and upregulation of ATP citrate lyase in numerous cancers makes it an attractive target for developing anticancer therapies. ATP citrate lyase inhibition by shRNA knockdown limits cancer cell proliferation and reduces cancer stemness)
Names used: ACL; ATP citrate lyase

Hossain, A.; Van Gerven, R.; Overkamp, K.; Lübeck, P.; Tasplnar, H.; Türker, M.; Punt, P. Metabolic engineering with ATP-citrate lyase and nitrogen source supplementation improves itaconic acid production in Aspergillus niger (2019), Biotechnol. Biofuels, 12, 233 .
Organisms: Aspergillus niger
Application: synthesis (metabolic engineering of ATP-citrate lyase improves methylenesuccinic acid production in Aspergillus niger due to an increase in glycolytic flux)
Names used: ACL; ATP-citrate lyase

Rhee, J.; Solomon, L.A.; DeKoter, R.P. A role for ATP citrate Lyase in cell cycle regulation during myeloid differentiation (2019), Blood Cells Mol. Dis., 76, 82-90 .
Organisms: Mus musculus
Protein: Acly (Q91V92)
Natural substrates and products: ATP + citrate + CoA -> ADP + phosphate + acetyl-CoA + oxaloacetate (essential enzyme for generating acetyl-CoA, a key metabolite for the first step in fatty acid synthesis and for histone acetylation. Regulation of the enzyme activity is a potentially important point of control for cell cycle regulation in the myeloid lineage)
Substrates and products: ATP + citrate + CoA -> ADP + phosphate + acetyl-CoA + oxaloacetate
Function: metabolism (essential enzyme for generating acetyl-CoA, a key metabolite for the first step in fatty acid synthesis and for histone acetylation. Regulation of the enzyme activity is a potentially important point of control for cell cycle regulation in the myeloid lineage)
Expression: down-regulated (mRNA transcript levels decrease during normal macrophage differentiation from bone marrow precursors)
Names used: ACL; ACLY; ATP-citrate lyase

Icard, P.; Wu, Z.; Fournel, L.; Coquerel, A.; Lincet, H.; Alifano, M. ATP citrate lyase A central metabolic enzyme in cancer (2020), Cancer Lett., 471, 125-134 .
Organisms: Homo sapiens
Protein: ACLY (P53396)
Natural substrates and products: ATP + citrate + CoA -> ADP + phosphate + acetyl-CoA + oxaloacetate
Inhibitors (-): bempedoic acid; Hydroxycitrate
Function: metabolism (the enzyme links energy metabolism provided by catabolic pathways to biosynthesis. ACLY plays a pivotal role in cancer metabolism through the potential deprivation of cytosolic citrate, a process promoting glycolysis through the enhancement of the activities of PFK 1 and 2 with concomitant activation of oncogenic drivers such as PI3K/AKT which activate ACLY and the Warburg effect in a feed-back loop)
Expression: up-regulated (overexpressed in many cancers. ACLY transcription is promoted by SREBP1)
Post-translational modification: acetylation (the enzyme is activated by acetylation at lysine residues 540, 546, and 554); phosphoprotein (the enzyme is activated by phosphorylation); ubiquitination (the enzyme is degraded by ubiquitinylation)
Subunits: tetramer (the tetramer comprises four identical subunits, each resulting from the fusion of N-terminal citryl-CoA synthetase module and the catalytic C-terminal citryl-CoA lyase domain)
Molecular weight: 480000 Da
Stability: activity is stabilized by acetylation
Names used: ACLY; ATP citrate lyase

Lucenay, K.S.; Doostan, I.; Karakas, C.; Bui, T.; Ding, Z.; Mills, G.B.; Hunt, K.K.; Keyomarsi, K. Cyclin E associates with the lipogenic enzyme ATP-citrate lyase to enable malignant growth of breast cancer cells (2016), Cancer Res., 76, 2406-2418 .
Organisms: Homo sapiens
Protein: ACLY (P53396)
Function: metabolism (enzyme in the de novo lipogenesis pathway. The enzyme is required for low molecular weight cyclin E-mediated transformation, migration, and invasion of breast cancer cells in vitro along with tumor growth in vivo)
Expression: up-regulated (low molecular weight cyclin E upregulates enzymatic activity, subsequently increasing lipid droplet formation, thereby providing cells with essential building blocks to support growth)
Source tissue: MCF-7 cell
Names used: ACLY; ATP-citrate lyase

Das, S.; Morvan, F.; Morozzi, G.; Jourde, B.; Minetti, G.C.; Kahle, P.; Rivet, H.; Brebbia, P.; Toussaint, G.; Glass, D.J.; Fornaro, M. ATP citrate lyase regulates myofiber differentiation and increases regeneration by altering histone acetylation (2017), Cell Rep., 21, 3003-3011 .
Organisms: Homo sapiens, Mus musculus
Protein: ACLY (P53396) [Homo sapiens]; Acly (Q91V92) [Mus musculus]
Function: malfunction (ATP citrate lyase silencing impairs myoblast and satellite cell differentiation, and it is accompanied by a decrease in fast myosin heavy chain isoforms and MYOD) [Homo sapiens, Mus musculus]; physiological function (ATP citrate lyase plays a key role in regulating mitochondrial function, as well as glucose and lipid metabolism in skeletal muscle. The enzyme increases myoblast and satellite cell differentiation in vitro. It increases MYOD expression by acetyl-H3(K9/14/27) enrichment at the MYOD promoter. It acts downstream of IGF-1 to stimulate myogenesis. IT improves muscle regeneration following cardiotoxin-induced injury) [Homo sapiens, Mus musculus]
Source tissue: myoblast (primary skeletal muscle-derived myoblast) [Homo sapiens, Mus musculus]
Names used: ACL [Homo sapiens, Mus musculus]; ATP citrate lyase [Homo sapiens, Mus musculus]

Koerner, S.K.; Hanai, J.I.; Bai, S.; Jernigan, F.E.; Oki, M.; Komaba, C.; Shuto, E.; Sukhatme, V.P.; Sun, L. Design and synthesis of emodin derivatives as novel inhibitors of ATP-citrate lyase (2017), Eur. J. Med. Chem., 126, 920-928 .
Organisms: Homo sapiens
Protein: ACLY (P53396)
Inhibitors (-): 1,3,8-trihydroxy-2-(3-methoxyphenyl)-6-methylanthracene-9,10-dione; 1,3,8-trihydroxy-2-(4-methoxyphenyl)-6-methylanthracene-9,10-dione; 1,3,8-trihydroxy-2-iodo-6-methylanthracene-9,10-dione; 1,3,8-trihydroxy-6-methyl-2-(1-methyl-1H-pyrazol-4-yl)anthracene-9,10-dione; 1,3,8-trihydroxy-6-methyl-2-(3-methylphenyl)anthracene-9,10-dione; 1,3,8-trihydroxy-6-methyl-2-(pyridin-3-yl)anthracene-9,10-dione; 1,3,8-trihydroxy-6-methyl-2-phenylanthracene-9,10-dione; 1,3,8-trihydroxy-6-methyl-2-[(morpholin-4-yl)methyl]anthracene-9,10-dione; 1,3,8-trihydroxy-6-methyl-2-[(piperidin-1-yl)methyl]anthracene-9,10-dione; 1,3,8-trihydroxy-6-methyl-2-[[methyl(phenyl)amino]methyl]anthracene-9,10-dione; 1,3-dibromo-2,4,5-trihydroxy-7-methylanthracene-9,10-dione; 1-chloro-2,4,5-trihydroxy-7-methylanthracene-9,10-dione; 2,4,5-trihydroxy-7-methyl-1,3-di(pyridin-3-yl)anthracene-9,10-dione; 2-chloro-1,3,8-trihydroxy-6-methylanthracen-9(10H)-one; 2-chloro-1,3,8-trihydroxy-6-methylanthracene-9,10-dione; 3-(1,3-benzoxazol-5-yl)-5,7-dihydroxy-9-methyl-3,4-dihydro-2H-anthra[2,3-e][1,3]oxazine-6,11-dione; 4-chloro-1,3,8-trihydroxy-6-methylanthracen-9(10H)-one; 5,7-dihydroxy-9-methyl-3-phenyl-3,4-dihydro-2H-anthra[2,3-e][1,3]oxazine-6,11-dione; BMS-303141
IC50: 0.000283 mM for 2-chloro-1,3,8-trihydroxy-6-methylanthracen-9(10H)-one (pH 8.0, 30°C); 0.000442 mM for BMS-303141 (pH 8.0, 30°C); 0.0029 mM for 1,3-dibromo-2,4,5-trihydroxy-7-methylanthracene-9,10-dione (pH 8.0, 30°C); 0.0038 mM for 4-chloro-1,3,8-trihydroxy-6-methylanthracen-9(10H)-one (pH 8.0, 30°C); 0.0075 mM for 1,3,8-trihydroxy-2-iodo-6-methylanthracene-9,10-dione (pH 8.0, 30°C); 0.0096 mM for 1-chloro-2,4,5-trihydroxy-7-methylanthracene-9,10-dione (pH 8.0, 30°C); 0.0126 mM for 2-chloro-1,3,8-trihydroxy-6-methylanthracene-9,10-dione (pH 8.0, 30°C); 0.0133 mM for 1,3,8-trihydroxy-6-methyl-2-(1-methyl-1H-pyrazol-4-yl)anthracene-9,10-dione (pH 8.0, 30°C); 0.0188 mM for 1,3,8-trihydroxy-2-(4-methoxyphenyl)-6-methylanthracene-9,10-dione (pH 8.0, 30°C); 0.0211 mM for 1,3,8-trihydroxy-6-methyl-2-(pyridin-3-yl)anthracene-9,10-dione (pH 8.0, 30°C); 0.0212 mM for 1,3,8-trihydroxy-2-(3-methoxyphenyl)-6-methylanthracene-9,10-dione (pH 8.0, 30°C); 0.0235 mM for 2,4,5-trihydroxy-7-methyl-1,3-di(pyridin-3-yl)anthracene-9,10-dione (pH 8.0, 30°C); 0.03 mM for 1,3,8-trihydroxy-6-methyl-2-(3-methylphenyl)anthracene-9,10-dione (pH 8.0, 30°C)
Function: malfunction (siRNA knockdown of ATP citrate lyase limits cancer cell proliferation and reduces cancer stemness); metabolism (the enzyme plays a critical role in generating cytosolic acetyl CoA, a key building block for de novo fatty acid and cholesterol biosynthesis)
Expression: up-regulated (the enzyme is overexpressed in cancer cells)
Source tissue: A-549 cell
Names used: ACL; ATP citrate lyase

Chen, Y.; Deb, D.K.; Fu, X.; Yi, B.; Liang, Y.; Du, J.; He, L.; Li, Y.C. ATP-citrate lyase is an epigenetic regulator to promote obesity-related kidney injury (2019), FASEB J., 33, 9602-9615 .
Organisms: Homo sapiens, Mus musculus
Protein: ACLY (P53396) [Homo sapiens]; Acly (Q91V92) [Mus musculus]
Natural substrates and products: ATP + citrate + CoA -> ADP + phosphate + acetyl-CoA + oxaloacetate [Homo sapiens, Mus musculus]
Function: metabolism (the enzyme is an epigenetic regulator that promotes renal ectopic lipid accumulation and fibrogenesis leading to renal injury in obesity. Induction of ATP-citrate lyase in in the kidney of overweight or obese patients with chronic kidney disease is associated with increased ectopic lipid accumulation, glomerulosclerosis, and albuminuria. Acetyl-CoA is the substrate for de novo lipogenesis as well as for histone acetylation. By raising acetyl-CoA concentration ATP-citrate lyase promotes H3K9/14 and H3K27 hyperacetylation leading to up-regulation of several rate-limiting lipogenic enzymes and fibrogenic factors. On the other hand, the excess acetyl-CoA generated as a result of ATP-citrate lyase induction provides the substrate for these lipogenic enzymes to drive de novo lipogenesis leading to ectopic lipid accumulation, a detrimental event toward renal injury) [Homo sapiens]
Expression: up-regulated (highly induced in ob/ob BTBR mice) [Mus musculus]; up-regulated (highly induced in the kidney of overweight or obese patients with chronic kidney disease. Induction is associated with increased ectopic lipid accumulation, glomerulosclerosis, and albuminuria. Acetyl-CoA is the substrate for de novo lipogenesis as well as for histone acetylation. By raising acetyl-CoA concentration ATP-citrate lyase promotes H3K9/14 and H3K27 hyperacetylation leading to up-regulation of several rate-limiting lipogenic enzymes and fibrogenic factors. On the other hand, the excess acetyl-CoA generated as a result of ATP-citrate lyase induction provides the substrate for these lipogenic enzymes to drive de novo lipogenesis leading to ectopic lipid accumulation, a detrimental event toward renal injury) [Homo sapiens]; up-regulated (in mesangial cells, the enzyme is synergistically induced by high glucose, palmitate, and TNF-alpha via NF-kapaB and PKA pathways) [Homo sapiens]
Source tissue: kidney (cortex) [Mus musculus]; mesangial cell [Homo sapiens, Mus musculus]
Names used: ACL [Homo sapiens, Mus musculus]; ATP-citrate lyase [Homo sapiens, Mus musculus]

Chen, L.Y.; Lotz, M.; Terkeltaub, R.; Liu-Bryan, R. Modulation of matrix metabolism by ATP-citrate lyase in articular chondrocytes (2018), J. Biol. Chem., 293, 12259-12270 .
Organisms: Homo sapiens
Protein: ACLY (P53396)
Natural substrates and products: ATP + citrate + CoA -> ADP + phosphate + acetyl-CoA + oxaloacetate
Function: metabolism (regulatory role of ACLY activity in chondrocyte matrix homeostasis by modulation of the nucleocytosolic pool of acetyl-CoA, which impacted on catabolic and anabolic responses via post-translational and epigenetic modifications. Increased ACLY activity in osteoarthritis chondrocytes increases nucleocytosolic acetyl-CoA, leading to increased matrix catabolism via dysregulated histone and transcription factor acetylation)
Source tissue: cartilage (normal and osteoarthritis human knee chondrocytes and cartilages); chondrocyte (normal and osteoarthritis human knee chondrocytes)
Post-translational modification: acetylation (human knee osteoarthritis chondrocytes exhibit increased ACLY activation (assessed by Ser-455 phosphorylation), associated with increased H3K9 and H3K27 acetylation); phosphoprotein (human knee osteoarthritis chondrocytes exhibit increased ACLY activation (assessed by Ser-455 phosphorylation), associated with increased H3K9 and H3K27 acetylation)
Names used: ACLY; ATP-citrate lyase

Bazilevsky, G.A.; Affronti, H.C.; Wei, X.; Campbell, S.L.; Wellen, K.E.; Marmorstein, R. ATP-citrate lyase multimerization is required for coenzyme-A substrate binding and catalysis (2019), J. Biol. Chem., 294, 7259-7268 .
Organisms: Homo sapiens
Protein: ACLY (P53396)
Natural substrates and products: ATP + citrate + CoA -> ADP + phosphate + acetyl-CoA + oxaloacetate (the enzyme is a major source of nucleocytosolic acetyl-CoA, a fundamental building block of carbon metabolism in eukaryotes)
Substrates and products: ATP + citrate + CoA -> ADP + phosphate + acetyl-CoA + oxaloacetate
Function: metabolism (the enzyme is a major source of nucleocytosolic acetyl-CoA, a fundamental building block of carbon metabolism in eukaryotes)
Subunits: tetramer (ACLY C-terminal citrate synthase homology domain maintains ACLY tetramerization, a conserved and essential quaternary structure. ATP-citrate lyase multimerization is required for coenzyme-A substrate binding and catalysis)
Names used: ACLY; ATP-citrate lyase

Khwairakpam, A.D.; Banik, K.; Girisa, S.; Shabnam, B.; Shakibaei, M.; Fan, L.; Arfuso, F.; Monisha, J.; Wang, H.; Mao, X.; Sethi, G.; Kunnumakkara, A.B. The vital role of ATP citrate lyase in chronic diseases (2020), J. Mol. Med., 98, 71-95 .
Organisms: Homo sapiens
Protein: ACLY (P53396)
Natural substrates and products: ATP + citrate + CoA -> ADP + phosphate + acetyl-CoA + oxaloacetate
Function: metabolism (modulation of ACLY expression correlates with the development and progressions of various chronic diseases such as neurodegenerative diseases, cardiovascular diseases, diabetes, obesity, inflammation, and cancer. Inhibition of ACLY activity modulates the glycolysis and lipogenesis processes and stimulates normal physiological functions)
Subunits: homotetramer
Molecular weight: 480000 Da
Names used: ACLY; ATP-citrate lyase

Wei, X.; Schultz, K.; Bazilevsky, G.A.; Vogt, A.; Marmorstein, R. Molecular basis for acetyl-CoA production by ATP-citrate lyase (2020), Nat. Struct. Mol. Biol., 27, 33-41 .
Organisms: Homo sapiens
Protein: ACLY (P53396)
Natural substrates and products: ATP + citrate + CoA -> ADP + phosphate + acetyl-CoA + oxaloacetate (the enzyme synthesizes cytosolic acetyl coenzyme A (acetyl-CoA), a fundamental cellular building block)
Substrates and products: ATP + citrate + CoA -> ADP + phosphate + acetyl-CoA + oxaloacetate
Function: metabolism (the enzyme synthesizes cytosolic acetyl coenzyme A (acetyl-CoA), a fundamental cellular building block)
Names used: ACLY; ATP-citrate lyase

Wei, J.; Leit, S.; Kuai, J.; Therrien, E.; Rafi, S.; Harwood, H.J.; DeLaBarre, B.; Tong, L. An allosteric mechanism for potent inhibition of human ATP-citrate lyase (2019), Nature, 568, 566-570 .
Organisms: Homo sapiens
Protein: ACLY (P53396)
Natural substrates and products: ATP + citrate + CoA -> ADP + phosphate + acetyl-CoA + oxaloacetate
Inhibitors (-): methyl 3-chloro-5-(N-(4,6-difluoro-[1,1'-biphenyl]-3-yl)sulfamoyl)-4-hydroxybenzoate (i.e. NDI-091143, the structure of the full-length human ACLY homo-tetramer in complex NDI-091143 is determined by cryo-electron microscopy. The compound is located in an allosteric, mostly hydrophobic cavity next to the citrate-binding site, and requires extensive conformational changes in the enzyme that indirectly disrupt citrate binding)
Function: metabolism (ATP-citrate lyase is a central metabolic enzyme. The acetyl-CoA product is crucial for the metabolism of fatty acids, the biosynthesis of cholesterol, and the acetylation and prenylation of proteins)
Variants: D1026N (mutant enzyme has 2% activity compared to wild-type enzyme); H975A (mutant enzyme has 25% activity compared to wild-type enzyme)
Subunits: tetramer
Application: drug development (the enzyme is a target for anticancer drugs, because many cancer cells depend on its activity for proliferation. ACLY is also a target against dyslipidaemia and hepatic steatosis. Under physiological conditions, citrate carries three negative charges and establishes predominantly hydrophilic and ionic interactions with the enzyme in its binding site, which would not be optimal for drug discovery. The extensive conformational changes observed here reveal a hydrophobic cavity in the core of the citrate domain allowing the high-affinity binding of more hydrophobic and drug-like molecules such as NDI-091143. The allosteric site offers an attractive target for the development of ACLY inhibitors)
Names used: ACLY

Verschueren, K.H.G.; Blanchet, C.; Felix, J.; Dansercoer, A.; De Vos, D.; Bloch, Y.; Van Beeumen, J.; Svergun, D.; Gutsche, I.; Savvides, S.N.; Verstraete, K. Structure of ATP citrate lyase and the origin of citrate synthase in the Krebs cycle (2019), Nature, 568, 571-575 .
Organisms: Chlorobium limicola, Homo sapiens
Protein: aclB (Q9AQH6) [Chlorobium limicola]; ACLY (P53396) [Homo sapiens]
Natural substrates and products: ATP + citrate + CoA -> ADP + phosphate + acetyl-CoA + oxaloacetate [Chlorobium limicola]; ATP + citrate + CoA -> ADP + phosphate + acetyl-CoA + oxaloacetate (the enzyme links carbohydrate and lipid metabolism) [Homo sapiens]
Substrates and products: ATP + citrate + CoA -> ADP + phosphate + acetyl-CoA + oxaloacetate [Homo sapiens]
Function: evolution (structural studies unmask a fundamental evolutionary relationship that links citrate synthase, the first enzyme of the oxidative Krebs cycle, to an ancestral tetrameric citryl-CoA lyase module that operates in the reverse Krebs cycle. This molecular transition marked a key step in the evolution of metabolism on Earth) [Chlorobium limicola, Homo sapiens]; metabolism (the enzyme links carbohydrate and lipid metabolism) [Homo sapiens]
Source tissue: adipose tissue (strong expression) [Homo sapiens]; cholinergic neuron (strong expression) [Homo sapiens]; liver (strong expression) [Homo sapiens]
pH optimum: 8.5 (assay at) [Homo sapiens]
Temperature optimum: 37 °C (assay at) [Homo sapiens]
Crystal structure: vapour diffusion crystallization [Chlorobium limicola, Homo sapiens]
Names used: ACLY [Chlorobium limicola, Homo sapiens]; ATP citrate lyase [Chlorobium limicola, Homo sapiens]

Bai, W.; Wang, P.; Hong, J.; Kong, W.; Xiao, Y.; Yu, X.; Zheng, H.; You, S.; Lu, J.; Lei, D.; Wang, C.; Wang, Q.; Liu, S.; Liu, X.; Tian, Y.; Chen, L.; Jiang, L.; Zhao, Z.; Wu, C.; Wan, J. Earlier degraded Tapetum1 (EDT1) encodes an ATP-citrate lyase required for Tapetum programmed cell death (2019), Plant Physiol., 181, 1223-1238 .
Organisms: Oryza sativa Japonica Group
Protein: ACLA-2 (Q2QZ86)
Function: malfunction (decrease in ATP level, energy charge, and fatty acid content in mutant edt1 anthers); physiological function (the enzyme (EDT1) is involved in the tapetum programmed cell death process)
Localisation: cytoplasm; nucleus
Source tissue: anther (the enzyme is specifically expressed in the tapetum of anthers); tapetum
Names used: ATP-citrate synthase A-2; ATP-citrate synthase alpha chain protein 2; Earlier Degraded Tapetum1; EDT1; Os11g0696200

Feng, X.; Zhang, L.; Xu, S.; Shen, A.Z. ATP-citrate lyase (ACLY) in lipid metabolism and atherosclerosis An updated review (2020), Prog. Lipid Res., 77, 101006 .
Organisms: Homo sapiens
Protein: ACLY (P53396)
Natural substrates and products: ATP + citrate + CoA -> ADP + phosphate + acetyl-CoA + oxaloacetate (ATP citrate lyase is an important enzyme linking carbohydrate to lipid metabolism by generating acetyl-CoA from citrate for fatty acid and cholesterol biosynthesis)
Substrates and products: ATP + citrate + CoA -> ADP + phosphate + acetyl-CoA + oxaloacetate
Inhibitors (-): bempedoic acid (i.e. ETC-1002 is a first-in-class, prodrug-based direct competitive inhibitor of ATP citrate lyase which regulates lipid metabolism by upregulating hepatic LDL receptor (LDLr) expression and activity. Pharmacological inhibition of ACLY by bempedoic acid, prevents dyslipidemia and attenuates atherosclerosis in hypercholesterolemic ApoE-/- mice, LDLr-/- mice, and LDLr-/- miniature pigs); SB-204990 (in addition to lowering lipids by inhibiting ACLY, the chemical inhibitor SB-204990 also displays tumor suppressive effects)
Function: metabolism (ATP citrate lyase is an important enzyme linking carbohydrate to lipid metabolism by generating acetyl-CoA from citrate for fatty acid and cholesterol biosynthesis)
Source tissue: hepatocyte (ACLY deficiency in hepatocytes protects from hepatic steatosis and dyslipidemia)
Application: drug development (Mendelian randomization of large human cohorts has validated ACLY as a promising target for low-density-lipoprotein-cholesterol lowering and cardiovascular protection)
Names used: ACLY; ATP-citrate lyase